Pathway figure: HBV- and HCC-related genes in L1 biology
Paper: Profiling of LINE-1-Related Genes in Hepatocellular Carcinoma. Tomoyuki Honda, et al. Int J Mol Sci. 2019 Feb;20(3):645. PMC6387036, F2
Candidate Homo sapiens genes, from OCR of the figure and alias matching: RAD21, TERT, CTNNB1
Candidate Mus musculus genes, from OCR of the figure and alias matching: Rad21, Myc, Tert, Ctnnb1

Caption: HBV- and HCC-related genes in L1 biology. HBx activates c-MYC, and HBx and c-MYC synergistically promote tumorigenesis. L1 de novo insertions were preferentially localized near the c-MYC gene, which may upregulate gene expression. L1 plays a role in genomic rearrangement in MYC-induced oncogenesis. Rad21 is upregulated in HBV-related HCC, which drives L1 expression. Upregulation of L1 may enhance L1 retrotransposition and thereby cancer development. HBV and L1 sequences are reportedly inserted into the TERT gene locus. The insertions upregulate the gene expression, which can affect tumorigenesis. The HBx sequence is inserted into L1 loci, which generates HBx-L1 chimeric transcripts. HBx-L1 functions as a non-coding RNA that activates the oncogenic Wnt/β-catenin pathway.
